L-lysine fermentation to acetate and butanoate (MetaCyc pathway)

11 reactions in ModelSEED biochemistry, ordered through shared intermediates.

1. ATP + Acetate <=> ADP + Acetylphosphate
  ATP:acetate phosphotransferase, rxn00225; EC 2.7.2.1, 2.7.2.15; dG'0 3.2 +/- 0.4 kcal/mol (openTECR)
2. Phosphate + Acetyl-CoA <=> CoA + Acetylphosphate
  acetyl-CoA:phosphate acetyltransferase, rxn00173; EC 2.3.1.8; dG'0 2.9 +/- 0.2 kcal/mol (openTECR)
3. L-Lysine <=> L-beta-Lysine
  L-Lysine 2,3-aminomutase, rxn00321; EC 5.4.3.2; dG'0 -1.1 +/- 0.1 kcal/mol (openTECR)
4. L-beta-Lysine <=> (3S,5S)-3,5-diaminocaproate
  (3S)-3,6-diaminohexanoate 5,6-aminomutase, rxn19233; EC 5.4.3.3; dG'0 0.8 +/- 0.6 kcal/mol (eQuilibrator)
5. H2O + NAD + (3S,5S)-3,5-diaminocaproate <=> NADH + NH3 + H+ + (S)-5-Amino-3-oxohexanoate
  L-erythro-3,5-diaminohexanoate dehydrogenase, rxn17239; EC 1.4.1.11; dG'0 3.3 +/- 1.2 kcal/mol (openTECR)
6. Acetyl-CoA + (S)-5-Amino-3-oxohexanoate <=> Acetoacetate + 3-Aminobutanoyl-CoA
  R125-RXN.c, rxn20665; EC 2.3.1.247; dG'0 -0.9 +/- 0.6 kcal/mol (eQuilibrator)
7. Butyryl-CoA + Acetoacetate <=> Butyrate + Acetoacetyl-CoA
  Butanoyl-CoA:acetoacetate CoA-transferase, rxn00994; EC 2.8.3.9; dG'0 2.8 +/- 1.5 kcal/mol (dGPredictor)
8. 2 Acetyl-CoA <=> CoA + Acetoacetyl-CoA
  Acetyl-CoA:acetyl-CoA C-acetyltransferase, rxn00178; EC 2.3.1.9; dG'0 5.7 +/- 0.6 kcal/mol (openTECR)
9. Butyryl-CoA + ETF-Oxidized <=> Crotonyl-CoA + ETF-Reduced
  short-chain acyl-coenzyme A dehydrogenase, rxn19247; EC 1.3.8.1
10. 3-Aminobutanoyl-CoA <=> NH3 + Crotonyl-CoA
  L-3-aminobutyryl-CoA ammonia-lyase (crotonoyl-CoA-forming), rxn18959; EC 4.3.1.14; dG'0 -0.3 +/- 0.7 kcal/mol (eQuilibrator)
11. CoA => 2 Acetyl-CoA
  unnamed reaction, rxn43338

Classes: Fermentation to Butanoate; L-lysine Degradation; Fermentation to Acetate; Fermentation to Short-Chain Fatty Acids; ; Carboxylate Degradation; Proteinogenic Amino Acid Degradation; Amino Acid Degradation; Generation of Precursor Metabolite and Energy; Degradation/Utilization/Assimilation

Contained in: superpathway of L-lysine degradation

Contains: acetate and ATP formation from acetyl-CoA I